Possible Homo sapiens genes, matched automatically to the figure's text: TNF, MYD88, FADD, CYLD, IL1B

Caption: Mechanisms of regulated necrosis in the intestine of FADDIEC-KO mice. (A) In the colon of mice bearing an intestinal epithelial cell (IEC)-specific deletion of Fadd (FADDIEC-KO mice), the bacterial flora elicits Toll-like receptor (TLR) signaling, resulting in the MYD88-dependent synthesis of pro-inflammatory cytokines including tumor necrosis factor α (TNF), interleukin-1β (IL-1β) and IL-6. These stimulate immune cell infiltration of the intestinal mucosa. Moreover, by binding to TNF receptor 1 (TNFR) on the surface of IECs, TNF activates a signaling pathway that involves the deubiquitinating enzyme cylindromatosis (CYLD) and receptor-interacting protein kinases 1 and 3 (RIP1 and RIP3), resulting in the necrotic death of IECs. Altogether, these molecular and cellular cascades underlie the severe colic disease that characterizes FADDIEC-KO mice. (B) FADDIEC-KO mice also manifest the RIP3-dependent loss of IECs in the small intestine and develop enteritis. However, this does not appear to be triggered by the bacterial flora, nor to rely on MYD88-dependent gene transactivation. Interestingly, the small intestine of FADDIEC-KO mice is characterized by a consistent reduction in the Paneth cell compartment. This results in impaired secretion of antimicrobials, in turn allowing for increased bacterial proliferation and (at least theoretically) facilitating the development of the concomitant colic disease. However, the molecular mechanisms that drive the activation of RIP3 in the small intestine of FADDIEC-KO mice remain obscure. In IECs from wild-type (WT) mice, FADD operates as an endogenous inhibitor of RIP3-driven regulated necrosis, thus preventing both colitis and enteritis. LPS, lipopolysaccharide.
Paper: FADD: an endogenous inhibitor of RIP3-driven regulated necrosis. Lorenzo Galluzzi, et al. Cell Res. 2011 Oct;21(10):1383-1385. PMC3193452, F1
Pathway figure: Regulated necrosis in the intestine of FADDIEC-KO mice
